Reaction catalysed:
- maleamate + H2O = maleate + NH4(+)
Rhea reactions: maleamate + H2O = maleate + NH4(+) (RHEA:27385)
Pathways recorded on its proteins:
- Cofactor degradation; nicotinate degradation (1)

Swiss-Prot proteins (1 in 1 organisms):
- Pseudomonas putida (strain ATCC 47054 / DSM 6125 / CFBP 8728 / NCIMB 11950 / KT2440): nicF (Q88FY5)

This is EC 3.5.1.107, maleamate amidohydrolase.
Class: Hydrolases (EC 3.-.-.-) > Acting on carbon-nitrogen bonds, other than peptide bonds (EC 3.5.-.-) > In linear amides (EC 3.5.1.-)
Comments:
- The reaction is involved in the aerobic catabolism of nicotinic acid.
